Globozoospermia
KEGG disease H01208
Also called: Round-headed spermatozoa
Category: Reproductive system disease

Globozoospermia is a rare form of teratozoospermia, mainly characterized by round-headed spermatozoa that lack an acrosome. Acrosome plays an important role at the site of sperm-zona pellucida binding during the fertilization process. It was suggested that a homozygous mutation in SPATA16 was associated with male infertility in human globozoospermia. It has also been reported that a recurrent deletion of DPY19L2 causes infertility in man by blocking sperm head elongation and acrosome formation.

Genes
- (SPGF6) SPATA16 (spermatogenesis associated 16)
- (SPGF9) DPY19L2 (dpy-19 like 2)
- (SPGF66) ZPBP (zona pellucida binding protein)
- (SPGF67) CCDC62 (coiled-coil domain containing 62)
- (SPGF68) C2CD6 (catsper channel auxiliary subunit tau)
- (SPGF69) GGN (gametogenetin)

Parent group
- Spermatogenic failure

Classification
- Human diseases in ICD-11 classification > 16 Diseases of the genitourinary system > Diseases of the male genital system > GB04  Male infertility

Comment
- Disruption of several mouse genes, including GOPC, HRB, and CSNK2A2, results in a phenotype similar to globozoospermia in humans. However, no causative gene mutations have been identified in these orthologues. Recently, a newly discovered mutation in PICK1 in a human with globozoospermia was reported.

Cross-references
- ICD-11: GB04.Y
- MeSH: D000072660
- OMIM: 102530 613958 619799 619803 619805 619826

References
- Dam AH et al. Homozygous mutation in SPATA16 is associated with male infertility in human globozoospermia. Am J Hum Genet 81:813-20 (2007) PMID:17847006 [SPGF6]
- Harbuz R et al. A recurrent deletion of DPY19L2 causes infertility in man by blocking sperm head elongation and acrosome formation. Am J Hum Genet 88:351-61 (2011) PMID:21397064 [SPGF9]
- Oud MS et al. Exome sequencing reveals novel causes as well as new candidate genes for human globozoospermia. Hum Reprod 35:240-252 (2020) PMID:31985809 [SPGF66_67_68_69]
- Liu G et al. A newly discovered mutation in PICK1 in a human with globozoospermia. Asian J Androl 12:556-60 (2010) doi:10.1038/aja.2010.47
